Automatic matches of the figure's words to Homo sapiens gene names (unchecked): CDC42, MX2, ATF2, MAX, MEF2C, STAT1, CCND1, CCND3

Caption: Schematic representation of the p38MAPKsignalling pathway. A variety of extracellular signals, such as cellular stresses and pro-inflammatory cytokines, can activate the p38MAPKpathway. These lead to the initiation of a three-tiered MAPK phosphorylation cascade in which MAPKKKs phosphorylate the p38MAPK-specific MAPKKs MKK3, MKK4 or MKK6. These subsequently phosphorylate four isoforms of p38MAPK (α, β, δ and γ) and three alternatively spliced variants of p38α and p38β: Mxi2, Exip (both p38α variants, dark blue boxes) and p38β2 (p38β variant, pale blue boxes). Of note, only ASK1 can activate MKK4, which specifically activates p38α, and MKK6 preferentially phosphorylates p38β. It is not known which MKKs phosphorylate the splice variants (dashed line). p38MAPK substrates can be isoform-specific or common to all isoforms. Substrates are coloured according to function: protein kinases (purple), transcription factors (orange) and cytosolic and nuclear proteins (green). Phosphorylated substrates go on to elicit varied biological responses that include inflammation, apoptosis, proliferation, cell-cycle regulation and differentiation. Dashed lines indicate potential links yet to be confirmed. Abbreviations: ASK1, Apoptosis signalling kinase 1; CHOP, CCAAT/enhancer-binding protein-homologous protein; GS, Glycogen synthase; MEKK, MEK kinase; MNK, MAPK interacting kinase; PRAK, p38-regulated/activated protein kinase; p75NTR: p75 neurotrophin; STAT1, signal transducer and activator of transcription 1; TAK1, transforming growth factor activated kinase 1; TAO, thousand and one amino acid kinase.
Paper: p38MAPK: stress responses from molecular mechanisms to therapeutics. Lydia R. Coulthard, et al. Trends Mol Med. ;15(8):369-379. PMC3016890, Figure 1
Pathway figure: The p38MAPKsignalling pathway
